MNXR134730: reaction in the MetaNetX namespace

Reaction: CO2 + tetracenomycin B1 = tetracenomycin B3
Mass and charge balanced.

The same reaction in each source database:
- ModelSEED rxn04543: H+ + Tetracenomycin B3 = CO2 + Tetracenomycin B1
